MNXR97389: Dihydrodiol dehydrogenase

Reaction: 1,2-dihydronaphthalene-1,2-diol + NADP(+) = H(+) + NADPH + naphthalene-1,2-diol
Mass and charge balanced.
EC numbers: 1.1.1.50 (3alpha-hydroxysteroid 3-dehydrogenase (Si-specific)); 1.3.1.20 (trans-1,2-dihydrobenzene-1,2-diol dehydrogenase)

The same reaction in each source database:
- BiGG DHDDH (Dihydrodiol dehydrogenase): Nicotinamide adenine dinucleotide phosphate - reduced + Naphthalene-1,2-diol = Nicotinamide adenine dinucleotide phosphate + 1,2-Dihydronaphthalene-1,2-diol
- KEGG R07015 (1,2-dihydronaphthalene-1,2-diol dehydrogenase): 1,2-Dihydronaphthalene-1,2-diol + NADP+ <=> Naphthalene-1,2-diol + NADPH + H+
- SABIO-RK 7520: NADP+ + 1,2-Dihydronaphthalene-1,2-diol = H+ + NADPH + Naphthalene-1,2-diol
- ModelSEED rxn04822 (1,2-Dihydronaphthalene-1,2-diol dehydrogenase; R07015): NADP + 1,2-Dihydronaphthalene-1,2-diol = NADPH + H+ + 1,2-Naphthalenediol
- ModelSEED rxn32875 (1,2-Dihydronaphthalene-1,2-diol dehydrogenase; rxn926_x): NADP + 1,2-Dihydronaphthalene-1,2-diol = NADPH + H+ + 1,2-Naphthalenediol
- ModelSEED rxn32876 (1,2-Dihydronaphthalene-1,2-diol dehydrogenase; rxn926_v): NADP + 1,2-Dihydronaphthalene-1,2-diol = NADPH + H+ + 1,2-Naphthalenediol
- VMH HMR_7005: Nicotinamide adenine dinucleotide phosphate + 1,2-Dihydronaphthalene-1,2-Diol => h + Nicotinamide adenine dinucleotide phosphate - reduced + Naphthalene-1,2-Diol
